Diclofenac (part 1 of 2)
Rattus norvegicus, Comparative Toxicogenomics Database, MeSH D004008

Diclofenac results in increased expression of mRNA:
- Agrp, Aldoc, Arhgap20, Armcx1, Calml3, Camk2b, Cdk5r1, Cplx1, Cplx4, Csrnp3, Dnajb7, Dync1i1, Fermt1, Galnt3, Gdf6, Gucy2g, IGKV8-24, Il12rb1, Il1r2, Inhbb, Kbtbd11, Khdc3, Kif5c, Kndc1, Ltc4s, Mctp1, Mmp8, Ms4a14, Mthfd2l, P2rx5, Paqr8, Pcdhb17, Pcdhga8, Pde9a, Pirb, Pknox2, Rad51, Rnase6, Rps6kl1, RT1-M6-1, Runx2, Serpina12, Sgk1, Siglech, Ska1, Slitrk5, Spaca6, Spry3, Stil, Syne4, Tas1r3, Togaram2, Tox, Tpsb2, Traf3ip3, Tsks, Tspear, Zfp786 (PMID 30723492)
- Acox1, Alb, Ccng1, Cdkn1a, Cebpb, Cpt1a, Cyp3a23-3a1, Hspa1a, Jund, Myc, Rgn, Sod2, Txn2 (PMID 19022234)
- Bax, Bcl2, Casp9, Gpx1, Sod1, Tlr2, Tp53 (PMID 29027214)
- Ddit3, Eif4ebp1, Gadd45a, Nqo1 (PMID 18172885)
- Il1b, Nos2, Tnf (PMID 15135310)
- Alox15, Lcn2 (PMID 23939143)
- Mir122, Mir192 (PMID 30925002)
- Hmox1 (PMID 12763371)
- Hspa5 (PMID 25014874)
- Ptgs2 (PMID 9851595)

Diclofenac results in decreased expression of mRNA:
- Abcb1b, Adk, Ccnd1, Cdh1, Fabp2, Fasn, Hnf4a, Timp1, Ugt1a1 (PMID 19022234)
- Asic1, Asic2, Asic3, Calca (PMID 11588175)
- Ephx1, Gclc, Mdm2, RT1-Bb (PMID 17202759)
- Gpr20, Mirlet7d, Polr2h-ps1 (PMID 30723492)
- Map3k12, Nfkbia, Psmb4 (PMID 18172885)
- Nfkb1, Ocln (PMID 29027214)
- Calr (PMID 18246545)
- Ptges (PMID 19393675)

Diclofenac results in increased expression of protein:
- Adh1c, Atp5f1a, Atp5f1b, Atp5pf, Decr1, Gpx1, Gsta5, Kng1, Ldha, P4hb (PMID 25772430)
- Il18, Nlrp3, Rela, Tlr4 (PMID 38582345)
- Hba-a2, Hbb-b1, MUP1 (PMID 14565772)
- Ccl2, Il1b (PMID 25051504)
- Gpt (PMID 30925002)
- Ptgs2 (PMID 19031110)
- Sod2 (PMID 22653900)
- Tnf (PMID 28535741)

Diclofenac results in decreased expression of protein:
- Mfn1, Mfn2, Opa1 (PMID 27792760)
- Crp, Fgg (PMID 25772430)
- Hmox1, Nfe2l2 (PMID 38582345)
- Icam1, Selp (PMID 14716214)
- Alb (PMID 28400101)
- Aqp2 (PMID 15579502)
- Ptgs1 (PMID 19031110)

Diclofenac results in decreased activity of protein:
- Cat, Sod1 (PMID 28535741)
- Ptgs1, Ptgs2 (PMID 9258749)
- Asic3 (PMID 11588175)

Diclofenac results in increased activity of protein:
- Casp8, Casp9 (PMID 14609740)
- Casp3 (PMID 14599462)
- Cat (PMID 17274466)
- Mpo (PMID 17275683)

Diclofenac results in increased secretion of protein:
- Ca3, Sod1 (PMID 24038040)
- Havcr1, Lcn2 (PMID 38582345)

Diclofenac affects the expression of mRNA:
- Actn1 (PMID 19022234)
- Calr (PMID 18246545)
- Ccl2 (PMID 25051504)

Diclofenac results in increased cleavage of protein:
- Casp1, Gsdmd (PMID 38582345)

Interactions in context:
- ABCC2 protein results in increased transport of and results in increased metabolism of and results in increased susceptibility to Diclofenac (PMID 25450747)
- [Diclofenac co-treated with lipopolysaccharide, E coli O55-B5] results in increased expression of AHSG protein (PMID 25772430)
- Quercetin inhibits the reaction [[Ranitidine co-treated with Diclofenac] results in decreased expression of ALB protein] (PMID 28400101)
- [Ranitidine co-treated with Diclofenac] results in decreased expression of ALB protein (PMID 28400101)
- [Diclofenac co-treated with lipopolysaccharide, E coli O55-B5] results in increased expression of APCS protein (PMID 25772430)
- [Diclofenac co-treated with lipopolysaccharide, E coli O55-B5] results in increased expression of ATP5F1A protein (PMID 25772430)
- [Diclofenac co-treated with lipopolysaccharide, E coli O55-B5] results in increased expression of ATP5F1B protein (PMID 25772430)
- [Diclofenac co-treated with lipopolysaccharide, E coli O55-B5] results in increased expression of ATP5PF protein (PMID 25772430)
- diacerein inhibits the reaction [Diclofenac results in increased cleavage of CASP1 protein] (PMID 38582345)
- Diclofenac inhibits the reaction [Freund's Adjuvant results in increased cleavage of CASP1 protein] (PMID 25450234)
- 2,3-dimethoxy-5-methyl-6-decyl-1,4-benzoquinone inhibits the reaction [Diclofenac results in increased activity of CASP3 protein] (PMID 14599462)
- alpha-Tocopherol inhibits the reaction [Diclofenac results in increased activity of CASP3 protein] (PMID 14599462)
- Cyclosporine inhibits the reaction [Diclofenac results in increased activity of CASP3 protein] (PMID 14599462)
- Gum Arabic inhibits the reaction [[Water deficiency co-treated with Diclofenac] results in increased expression of CASP3 protein] (PMID 31042592)
- Thiourea analog inhibits the reaction [Diclofenac results in increased activity of CASP3 protein] (PMID 14599462)
- [Water deficiency co-treated with Diclofenac] results in increased expression of CASP3 protein (PMID 31042592)
- Acetylcysteine inhibits the reaction [Diclofenac results in decreased activity of CAT protein] (PMID 28535741)
- Diclofenac inhibits the reaction [Freund's Adjuvant results in decreased activity of CAT protein] (PMID 23994749)
- Gum Arabic inhibits the reaction [[Water deficiency co-treated with Diclofenac] results in decreased activity of CAT protein] (PMID 31042592)
- Silymarin inhibits the reaction [Diclofenac results in decreased activity of CAT protein] (PMID 28535741)
- [Water deficiency co-treated with Diclofenac] results in decreased activity of CAT protein (PMID 31042592)
- Diclofenac promotes the reaction [lipopolysaccharide, E coli O55-B5 results in increased expression of CCL2 mRNA] (PMID 23939143)
- Gum Arabic inhibits the reaction [[Water deficiency co-treated with Diclofenac] results in increased expression of CCL2 protein] (PMID 31042592)
- [Water deficiency co-treated with Diclofenac] results in increased expression of CCL2 protein (PMID 31042592)
- Diclofenac promotes the reaction [lipopolysaccharide, E coli O55-B5 results in increased expression of CCL3 mRNA] (PMID 23939143)
- Diclofenac inhibits the reaction [Freund's Adjuvant results in increased phosphorylation of CHUK protein] (PMID 25935278)
- [Diclofenac co-treated with lipopolysaccharide, E coli O55-B5] results in increased expression of CLU protein (PMID 25772430)
- Gum Arabic inhibits the reaction [[Water deficiency co-treated with Diclofenac] results in increased expression of COL3A1 protein] (PMID 31042592)
- [Water deficiency co-treated with Diclofenac] results in increased expression of COL3A1 protein (PMID 31042592)
- Gum Arabic inhibits the reaction [[Water deficiency co-treated with Diclofenac] results in decreased expression of CR1L protein] (PMID 31042592)
- [Water deficiency co-treated with Diclofenac] results in decreased expression of CR1L protein (PMID 31042592)
- [Diclofenac co-treated with lipopolysaccharide, E coli O55-B5] results in increased expression of CRP protein (PMID 25772430)
- Diclofenac inhibits the reaction [lipopolysaccharide, E coli O55-B5 results in increased expression of CRP protein] (PMID 25772430)
- lipopolysaccharide, E coli O55-B5 inhibits the reaction [Diclofenac results in decreased expression of CRP protein] (PMID 25772430)
- Diclofenac promotes the reaction [lipopolysaccharide, E coli O55-B5 results in increased expression of CXCL1 mRNA] (PMID 23939143)
- Diclofenac promotes the reaction [lipopolysaccharide, E coli O55-B5 results in increased expression of CXCL1 protein] (PMID 23939143)
- Diclofenac promotes the reaction [lipopolysaccharide, E coli O55-B5 results in increased expression of CXCL2 mRNA] (PMID 23939143)
- CYP2C6 protein results in increased hydroxylation of Diclofenac (PMID 11911841)
- CYP2C9 protein affects the metabolism of Diclofenac (PMID 15801540)
- [Diclofenac co-treated with lipopolysaccharide, E coli O55-B5] results in increased expression of FGB protein (PMID 25772430)
- [Diclofenac co-treated with lipopolysaccharide, E coli O55-B5] results in increased expression of FGG protein (PMID 25772430)
- Diclofenac promotes the reaction [lipopolysaccharide, E coli O55-B5 results in increased expression of FGG protein] (PMID 25772430)
- lipopolysaccharide, E coli O55-B5 promotes the reaction [Diclofenac results in decreased expression of FGG protein] (PMID 25772430)
- [Diclofenac co-treated with lipopolysaccharide, E coli O55-B5] results in increased expression of GC protein (PMID 25772430)
- GCLC protein affects the susceptibility to Diclofenac (PMID 19481141)
- [lipopolysaccharide, E coli O55-B5 co-treated with Diclofenac] results in increased activity of GGT1 protein (PMID 23939143)
- Diclofenac inhibits the reaction [lipopolysaccharide, E coli O55-B5 results in increased expression of GPD1 protein] (PMID 25772430)
- Diclofenac promotes the reaction [endotoxin, Escherichia coli results in increased activity of GPT protein] (PMID 31813902)
- Heparin inhibits the reaction [Diclofenac promotes the reaction [endotoxin, Escherichia coli results in increased activity of GPT protein]] (PMID 31813902)
- [lipopolysaccharide, E coli O55-B5 co-treated with Diclofenac] results in increased activity of GPT protein (PMID 23939143)
- diacerein inhibits the reaction [Diclofenac results in increased cleavage of GSDMD protein] (PMID 38582345)
- [Diclofenac co-treated with lipopolysaccharide, E coli O55-B5] results in increased expression of GSTA5 protein (PMID 25772430)
- diacerein inhibits the reaction [Diclofenac results in increased secretion of HAVCR1 protein] (PMID 38582345)
- Diclofenac promotes the reaction [lipopolysaccharide, E coli O55-B5 results in increased expression of HMGB1 protein] (PMID 23939143)
- Acetylcysteine inhibits the reaction [Diclofenac results in increased expression of HMOX1 mRNA] (PMID 12763371)
- Dactinomycin inhibits the reaction [Diclofenac results in increased expression of HMOX1 mRNA] (PMID 12763371)
- diacerein inhibits the reaction [Diclofenac results in decreased expression of HMOX1 protein] (PMID 38582345)
- Diclofenac promotes the reaction [Poly I-C results in increased expression of HMOX1 mRNA] (PMID 23939143)
- Ketoconazole inhibits the reaction [Diclofenac results in increased expression of HMOX1 mRNA] (PMID 12763371)
- Sulfaphenazole inhibits the reaction [Diclofenac results in increased expression of HMOX1 mRNA] (PMID 12763371)
- Tranylcypromine inhibits the reaction [Diclofenac results in increased expression of HMOX1 mRNA] (PMID 12763371)
- Diclofenac inhibits the reaction [lipopolysaccharide, E coli O55-B5 results in increased expression of HSP90AA1 mRNA] (PMID 23939143)
- Diclofenac inhibits the reaction [lipopolysaccharide, E coli O55-B5 results in increased expression of HSPA1A mRNA] (PMID 23939143)
- [Diclofenac co-treated with lipopolysaccharide, E coli O55-B5] results in increased expression of HSPA5 protein (PMID 25772430)
- Diclofenac inhibits the reaction [lipopolysaccharide, E coli O55-B5 results in increased expression of HSPA8 mRNA] (PMID 23939143)
- Amlodipine inhibits the reaction [Diclofenac results in decreased expression of ICAM1 protein] (PMID 18460984)
- 3-(4-methylphenylsulfonyl)-2-propenenitrile inhibits the reaction [Diclofenac promotes the reaction [[TNF protein co-treated with IL1B protein co-treated with IFNG protein] results in increased expression of NOS2 mRNA]] (PMID 23395999)
- benzyloxycarbonylleucyl-leucyl-leucine aldehyde inhibits the reaction [Diclofenac promotes the reaction [[IL1B protein co-treated with TNF protein co-treated with IFNG protein] results in increased expression of NOS2 mRNA]] (PMID 19393675)
- benzyloxycarbonylleucyl-leucyl-leucine aldehyde inhibits the reaction [Diclofenac promotes the reaction [[TNF protein co-treated with IL1B protein co-treated with IFNG protein] results in increased expression of NOS2 mRNA]] (PMID 23395999)
- Diclofenac inhibits the reaction [lipopolysaccharide, E coli O55-B5 results in increased expression of IFNG protein] (PMID 23939143)
- Diclofenac promotes the reaction [[IL1B protein co-treated with TNF protein co-treated with IFNG protein] results in decreased expression of NFKBIA protein] (PMID 19393675)
- Diclofenac promotes the reaction [[IL1B protein co-treated with TNF protein co-treated with IFNG protein] results in increased abundance of Nitric Oxide] (PMID 19393675)
- Diclofenac promotes the reaction [[IL1B protein co-treated with TNF protein co-treated with IFNG protein] results in increased expression of NOS2 mRNA] (PMID 19393675)
- Diclofenac promotes the reaction [[IL1B protein co-treated with TNF protein co-treated with IFNG protein] results in increased expression of NOS2 protein] (PMID 19393675)
- Diclofenac promotes the reaction [[IL1B protein co-treated with TNF protein co-treated with IFNG protein] results in increased phosphorylation of RELA protein] (PMID 19393675)
- Diclofenac promotes the reaction [lipopolysaccharide, E coli O55-B5 results in increased expression of IFNG mRNA] (PMID 23939143)
- Diclofenac promotes the reaction [lipopolysaccharide, E coli O55-B5 results in increased expression of IFNG protein] (PMID 23939143)
- Diclofenac promotes the reaction [[TNF protein co-treated with IL1B protein co-treated with IFNG protein] results in increased expression of NOS2 mRNA] (PMID 23395999)
- Diclofenac promotes the reaction [[TNF protein co-treated with IL1B protein co-treated with IFNG protein] results in increased expression of NOS2 protein] (PMID 23395999)
- RELA mutant form inhibits the reaction [Diclofenac promotes the reaction [[IL1B protein co-treated with TNF protein co-treated with IFNG protein] results in increased expression of NOS2 mRNA]] (PMID 19393675)
- SN50 peptide inhibits the reaction [Diclofenac promotes the reaction [[IL1B protein co-treated with TNF protein co-treated with IFNG protein] results in increased expression of NOS2 mRNA]] (PMID 19393675)
- Diclofenac inhibits the reaction [Freund's Adjuvant results in increased phosphorylation of IKBKB protein] (PMID 25935278)
- Diclofenac promotes the reaction [lipopolysaccharide, E coli O55-B5 results in increased expression of IL10 protein] (PMID 23939143)
- [Gum Arabic co-treated with Water deficiency co-treated with Diclofenac] results in increased expression of IL10 protein (PMID 31042592)
- Diclofenac inhibits the reaction [Freund's Adjuvant results in increased expression of IL17A protein] (PMID 25450234)
- diacerein inhibits the reaction [Diclofenac results in increased expression of IL18 protein] (PMID 38582345)
- diacerein inhibits the reaction [Diclofenac results in increased expression of IL1B protein] (PMID 38582345)
- Diclofenac inhibits the reaction [Freund's Adjuvant results in increased expression of IL1B protein] (PMID 25450234, 25935278)
- Diclofenac promotes the reaction [lipopolysaccharide, E coli O55-B5 results in increased expression of IL1B mRNA] (PMID 23939143)
- Diclofenac promotes the reaction [lipopolysaccharide, E coli O55-B5 results in increased expression of IL1B protein] (PMID 23939143)
- Gum Arabic inhibits the reaction [[Water deficiency co-treated with Diclofenac] results in increased expression of IL1B protein] (PMID 31042592)
- [Water deficiency co-treated with Diclofenac] results in increased expression of IL1B protein (PMID 31042592)
- Diclofenac inhibits the reaction [Carrageenan results in increased expression of IL6 protein] (PMID 24412305)
- Diclofenac inhibits the reaction [Freund's Adjuvant results in increased expression of IL6 protein] (PMID 25450234, 25935278)
- Diclofenac promotes the reaction [lipopolysaccharide, E coli O55-B5 results in increased expression of IL6 mRNA] (PMID 23939143)
- Diclofenac promotes the reaction [lipopolysaccharide, E coli O55-B5 results in increased expression of IL6 protein] (PMID 23939143)
- [Diclofenac co-treated with lipopolysaccharide, E coli O55-B5] results in increased expression of KNG1 protein (PMID 25772430)
- lipopolysaccharide, E coli O55-B5 promotes the reaction [Diclofenac results in increased expression of KNG1 protein] (PMID 25772430)
- diacerein inhibits the reaction [Diclofenac results in increased secretion of LCN2 protein] (PMID 38582345)
- Diclofenac inhibits the reaction [lipopolysaccharide, E coli O55-B5 results in increased expression of LCN2 protein] (PMID 23939143)
- Diclofenac promotes the reaction [Buthionine Sulfoximine results in increased expression of LCN2 mRNA] (PMID 23939143)
- AICA ribonucleotide inhibits the reaction [Diclofenac results in decreased expression of MFN1 protein] (PMID 27792760)
- AICA ribonucleotide inhibits the reaction [Diclofenac results in decreased expression of MFN2 protein] (PMID 27792760)
- Diclofenac inhibits the reaction [Carrageenan results in increased activity of MPO protein] (PMID 24412305)
- sodium nitrate inhibits the reaction [Diclofenac results in increased activity of MPO protein] (PMID 17275683)
- diacerein inhibits the reaction [Diclofenac results in decreased expression of NFE2L2 protein] (PMID 38582345)
- Diclofenac inhibits the reaction [Freund's Adjuvant results in increased phosphorylation of NFKBIA protein] (PMID 25935278)
- Diclofenac inhibits the reaction [Freund's Adjuvant results in increased expression of NLRP1A protein] (PMID 25450234)
- diacerein inhibits the reaction [Diclofenac results in increased expression of NLRP3 protein] (PMID 38582345)
- Diclofenac promotes the reaction [lipopolysaccharide, E coli O55-B5 results in increased expression of NOS2 mRNA] (PMID 23939143)
- Diclofenac promotes the reaction [Poly I-C results in increased expression of NOS2 mRNA] (PMID 23939143)
- sodium nitrate inhibits the reaction [Diclofenac results in increased expression of NOS2 mRNA] (PMID 17275683)
- AICA ribonucleotide inhibits the reaction [Diclofenac results in decreased expression of OPA1 protein] (PMID 27792760)
- [Diclofenac co-treated with lipopolysaccharide, E coli O55-B5] results in increased expression of ORM1 protein (PMID 25772430)
- Diclofenac inhibits the reaction [Freund's Adjuvant results in increased expression of P2RX4 protein] (PMID 25450234)
- Diclofenac inhibits the reaction [Freund's Adjuvant results in increased expression of P2RX7 protein] (PMID 25935278)
- [Diclofenac co-treated with lipopolysaccharide, E coli O55-B5] results in increased expression of P4HB protein (PMID 25772430)
- [Diclofenac results in decreased expression of PTGES mRNA] which results in decreased abundance of Dinoprostone (PMID 19393675)
- Diclofenac promotes the reaction [lipopolysaccharide, E coli O55-B5 results in increased expression of PTGS2 mRNA] (PMID 23939143)
- Diclofenac inhibits the reaction [Freund's Adjuvant results in increased expression of PYCARD protein] (PMID 25450234)
- diacerein inhibits the reaction [Diclofenac results in increased expression of RELA protein] (PMID 38582345)
- Diclofenac inhibits the reaction [Freund's Adjuvant results in increased phosphorylation of RELA protein] (PMID 25935278)
- Enalapril inhibits the reaction [Diclofenac results in decreased expression of SELP protein] (PMID 14716214)
- [Diclofenac co-treated with lipopolysaccharide, E coli O55-B5] results in increased expression of SERPINA3N protein (PMID 25772430)
- Diclofenac promotes the reaction [lipopolysaccharide, E coli O55-B5 results in increased expression of SERPINE1 mRNA] (PMID 23939143)
- Diclofenac inhibits the reaction [SLC22A19 protein affects the transport of estrone sulfate] (PMID 16079298)
- Acetylcysteine inhibits the reaction [Diclofenac results in decreased activity of SOD1 protein] (PMID 28535741)
- Silymarin inhibits the reaction [Diclofenac results in decreased activity of SOD1 protein] (PMID 28535741)
